(R)-2-hydroxyacyl-CoA dehydratese activating ATPase
KEGG ortholog K23876
Symbol: hgdC, fldI, hadI, lcdC
EC: 5.6.1.9

Functional classification:
KEGG Orthology (KO) > Not Included in Pathway or Brite > Unclassified: metabolism > Enzymes with EC numbers
Enzymes > 5. Isomerases > 5.6  Isomerases altering macromolecular conformation > 5.6.1  Enzymes altering polypeptide conformation or assembly > 5.6.1.9  (R)-2-hydroxyacyl-CoA dehydratase activating ATPase

References:
Muller U and Buckel W. Activation of (R)-2-hydroxyglutaryl-CoA dehydratase from Acidaminococcus fermentans. Eur J Biochem 230:698-704 (1995) PMID:7607244
Kim J et al. Dehydration of (R)-2-hydroxyacyl-CoA to enoyl-CoA in the fermentation of alpha-amino acids by anaerobic bacteria. FEMS Microbiol Rev 28:455-68 (2004) doi:10.1016/j.femsre.2004.03.001
